Enzyme: histidine N-acetyltransferase
EC 2.3.1.33
Class: Transferases > Acyltransferases > Transferring groups other than aminoacyl groups
Systematic name: acetyl-CoA:L-histidine N-acetyltransferase
Also called: acetylhistidine synthetase; histidine acetyltransferase

## Reaction
- acetyl-CoA + L-histidine = CoA + N-acetyl-L-histidine

## Reactions in KEGG
- Acetyl-CoA + L-Histidine <=> CoA + N-Acetyl-L-histidine (R01160)

## Substrates
- acetyl-CoA; L-histidine

## Products
- CoA; N-acetyl-L-histidine

## Orthologs
- histidine N-acetyltransferase (HISAT, K22888): human NAT16

## History
- EC 2.3.1.33 created 1972

## References
- Baslow MH. N -acetyl-L-histidine synthetase activity from the brain of the killifish. Brain Res 3:210-3 (1966) PMID:5971525
